Automatic matches of the figure's words to Caenorhabditis elegans gene names (unchecked): tre-1, gob-1, Y43F4A.4, afmd-1, tps-1, tps-2, kmo-1, met-1, set-13, alh-4, ech-5

Caption: (A-E) Example pathways with gaps. Different gap-filling methods are indicated as titles. The total number of reactions for each method is given as N. Up to three genes encoding enzymes carrying out each reaction are shown in boxes with enzyme names indicated. See for compound abbreviations and names.(A) Leucine degradation pathway in KEGG with a gap (yellow box) filled by SACURE.(B) Tryptophan degradation pathway with a gap filled by lenient annotation.(C) Trehalose production and degradation pathway with a gap filled by literature-based annotation.(D) Carnitine biosynthesis with two gaps filled by adding two unknown enzymes for which no KO group is available for annotation.(E) Potential gluconic acid degradation pathway with a gap filled by a transport reaction not annotated and not found in other eukaryotic models in BiGG.
Paper: A Caenorhabditis elegans Genome-Scale Metabolic Network Model. L. Safak Yilmaz, et al. Cell Syst. ;2(5):297-311. PMC5387690, F3
Pathway figure: A Caenorhabditis elegans Genome-Scale Metabolic Network Model
